Reaction: FMNH2 (MNXM1107623) + gamma-L-Glutamyl-4-aminobutyryl-[acp] (MNXM727090) + O2 (MNXM735438) = FMN (MNXM1364147) + gamma-L-Glutamyl-4-amino-2-hydroxybutyryl-[acp] (MNXM727087) + H2O (WATER)
Not balanced or not checked.
Compounds:
- FMNH2 (MNXM1107623; chebi:57618), C17H21N4O9P, charge -2, SMILES CC1=C(C)C=C2C(=C1)NC1=C(NC(=O)NC1=O)N2C[C@H](O)[C@H](O)[C@H](O)COP(=O)([O-])[O-]
- gamma-L-Glutamyl-4-aminobutyryl-[acp] (MNXM727090; chebi:81453), C9H15N2O4S*, charge 0, SMILES [*]SC(=O)CCCNC(=O)CC[C@H](N)C(=O)O
- O2 (MNXM735438; chebi:15379), O2, charge 0, SMILES O=O
- FMN (MNXM1364147; chebi:17621), C17H21N4O9P, charge 0, SMILES CC1=C(C)C=C2C(=C1)N=C1C(=O)NC(=O)N=C1N2C[C@H](O)[C@H](O)[C@H](O)COP(=O)(O)O
- gamma-L-Glutamyl-4-amino-2-hydroxybutyryl-[acp] (MNXM727087; chebi:81454), C9H15N2O5S*, charge 0, SMILES [*]SC(=O)[C@@H](O)CCNC(=O)CC[C@H](N)C(=O)O
- H2O (WATER; mnx:WATER), H2O, charge 0, SMILES [H]O[H]

The same reaction in each source database:
- KEGG: 4-(gamma-L-Glutamylamino)butanoyl-[acp] + Reduced FMN + Oxygen <=> 4-(gamma-L-Glutamylamino)-(2S)-2-hydroxybutanoyl-[acp] + FMN + H2O

Names: 4-(gamma-L-glutamylamino)butanoyl-[acp],reduced-FMN:oxygen oxidoreductase; 4-(gamma-L-glutamylamino)butanoyl-[BtrI acyl-carrier protein] monooxygenase
EC numbers: 1.14.14.13 (4-(gamma-L-glutamylamino)butanoyl-[BtrI acyl-carrier protein] monooxygenase)
Source identifiers: KEGG R08908
MetaNetX MNXR191335
